Mir27a (MGI:MGI:2676902)
GO-CAM causal activity model. Organism: Mus musculus.

Annotated activities:
- Mir27a acts causally upstream of or within positive regulation of angiogenesis [PMID 21536891]
- Mir27a acts causally upstream of or within cellular response to phenylalanine [PMID 26822703]
- Mir27a acts causally upstream of or within cellular response to lipopolysaccharide [PMID 18762567]
- Mir27a acts causally upstream of or within regulation of gene expression [PMID 21536891]
- Mir27a acts causally upstream of or within retina vasculature development in camera-type eye [PMID 21536891]
- Mir27a acts causally upstream of or within ossification [PMID 25751060]
- Mir27a acts causally upstream of or within regulation of semaphorin-plexin signaling pathway [PMID 21536891]
- Mir27a acts causally upstream of or within cellular response to leukemia inhibitory factor [PMID 20439489]
- Mir27a acts causally upstream of or within cellular response to glucose stimulus [PMID 20417623]
Other statements:
- Mir27a (part of RISC complex) [PMID 22503104]
- Mir27a (part of RISC-loading complex) [PMID 22503104]